CTBP2 (C-terminal binding protein 2)
Signalling relations curated in SPIKE. Organism: Homo sapiens.

- Member of: CTBP (family)
- Upstream: ATM regulates (effect not stated) CTBP2 by phosphorylation [Matsuoka 2007, PMID 17525332]
- Interacts with: BAZ2B (IP) [PMID 16189514, 16713569]; AKTIP (IP) [PMID 16189514, 16713569]; DRAP1 (IP) [PMID 16713569]; RAI2 (IP) [PMID 16189514, 16713569]; ELAC2 (IP) [PMID 16713569]; DHX35 (IP) [PMID 16713569]; SNAI2 (IP) [PMID 16713569]; CTBP1 (IP) [PMID 16713569]; GMPS (IP) [PMID 16713569]; HGS (IP) [PMID 16713569]; HHEX (IP) [PMID 16713569]; SOX6 (IP) [PMID 16713569]; PSMF1 (IP) [PMID 16189514, 16713569]; NRF1 (IP) [PMID 16713569]; TGIF1 (IP) [PMID 16189514, 16713569]; BRCA1 (IP) [PMID 16713569]; TEAD3 (IP) [PMID 16189514, 16713569]; ZEB1 (IP) [PMID 16713569]; FHL3 (IP) [PMID 16713569]; CPAP (IP) [PMID 16713569]; BCCIP (IP) [PMID 16713569]; DAZAP1 (IP) [PMID 16713569]; ZFPM2 (IP) [PMID 16713569]; ZNF512B (Y2H) [PMID 15231748]; RELA (IP) [PMID 16713569]
- Interacts with: PABPC4 (IP) [PMID 16713569]; CRAT (IP) [PMID 16713569]; CBX4 (IP) [PMID 16713569]; TIMM50 (IP) [PMID 16713569]; BNC2 (IP) [PMID 16713569]; KLF8 (IP) [PMID 16713569]; PASK (IP) [PMID 16713569]; NRIP1 (IP) [PMID 16189514, 16713569]; CTPS1 (IP) [PMID 16713569]; NOL4 (IP) [PMID 16189514, 16713569]